One subsystem of Thomas2014 - The effect of aspirin resistance on platelet metabolism (constraint-based modelling) (BioModels MODEL1401290000), a genome-scale metabolic model of an unnamed organism: 105 reactions.

Boundary reactions, extracellular space, both ways: 3',5'-Cyclic GMP extracellular; 4-Hydroxyphenylacetate extracellular; 4-Nitrophenol extracellular; 4-Nitrophenyl sulfate extracellular; L-Cystine extracellular; Acetate extracellular; Adenine extracellular; Adenosine extracellular; ADP extracellular; ADPribose extracellular; Adrenaline extracellular; L-Alanine extracellular; AMP extracellular; arachidonic acid extracellular; L-Arginine extracellular; L-Ascorbate extracellular; L-Asparagine extracellular; L-Aspartate extracellular; Bilirubin extracellular; Calcium extracellular; Choline extracellular; Citrate extracellular; Carbon monoxide extracellular; CO2 extracellular; Creatine extracellular; Hydrogen cyanide extracellular; L-Cysteine extracellular; Cytidine extracellular; Dehydroascorbate extracellular; Dopamine extracellular; Dopamine 3-O-sulfate extracellular; Fe2+ extracellular; D-Fructose extracellular; D-Galactose extracellular; GDP extracellular; D-Glucose extracellular; L-Glutamine extracellular; L-Glutamate extracellular; Glycine extracellular; Glycine betaine extracellular; Oxidized glutathione extracellular; Reduced glutathione extracellular; H+ extracellular; H2O extracellular; Hydrogen peroxide extracellular; Bicarbonate extracellular; Hexadecanoate (n-C16:0) extracellular; L-Histidine extracellular; Histamine extracellular; Hypoxanthine extracellular; L-Isoleucine extracellular; myo-Inositol extracellular; Inosine extracellular; L-Lactate extracellular; leukotriene F4 extracellular; linoleic acid (all cis C18:2) n-6 extracellular; L-Lysine extracellular; L-Methionine extracellular; Sodium extracellular; Nicotinamide adenine dinucleotide extracellular; Nicotinamide extracellular; Ammonium extracellular; Nitric oxide extracellular; Sulfate derivative of norepinephrine extracellular; O2 extracellular; Superoxide anion extracellular; octadecanoate (n-C18:0) extracellular; octadecenoate (n-C18:1) extracellular; Ornithine extracellular; L-Phenylalanine extracellular; alpha-N-Phenylacetyl-L-glutamine extracellular; Protoheme extracellular; Phosphate extracellular; L-Proline extracellular; Prostaglandin D2 extracellular; Pyruvate extracellular; L-Serine extracellular; Sulfate extracellular; sphingosylphosphorylcholine (homo sapiens) extracellular; Sphingosine 1-phosphate extracellular; Serotonin extracellular; Succinate extracellular; Thiocyanate extracellular; Thymine extracellular; Thymidine extracellular; L-Tryptophan extracellular; Thiosulfate extracellular; Thromboxane A2 extracellular; Tyramine O-sulfate extracellular; L-Tyrosine extracellular; Uracil extracellular; Urate extracellular; Urea extracellular; Uridine extracellular; L-Valine extracellular; 1-alkyl 2-acteylglycerol 3-phosphocholine (homo sapiens) extracellular.

Boundary reactions, cytosol, both ways: 3-Methyl-2-oxobutanoate cytosol; 5-Oxoproline cytosol; O-Acetylcarnitine cytosol; S-Adenosyl-L-homocysteine cytosol; CDPethanolamine cytosol; Choline phosphate cytosol; L-Citrulline cytosol; Fumarate cytosol; L-Palmitoylcarnitine cytosol.

Subsystem: Extracellular exchange